an N(4)-{beta-D-Gal-(1->4)-beta-D-GlcNAc-(1->2)-alpha-D-Man-(1->3)-[beta-D-Gal-(1->4)-beta-D-GlcNAc-(1->2)-alpha-D-Man-(1->6)]-beta-D-Man-(1->4)-beta-D-GlcNAc-(1->4)-beta-D-GlcNAc}-L-asparaginyl-[protein] + CMP-N-acetyl-beta-neuraminate = an N(4)-{alpha-Neu5Ac-(2->6)-beta-D-Gal-(1->4)-beta-D-GlcNAc-(1->2)-alpha-D-Man-(1->3)-[beta-D-Gal-(1->4)-beta-D-GlcNAc-(1->2)-alpha-D-Man-(1->6)]-beta-D-Man-(1->4)-beta-D-GlcNAc-(1->4)-beta-D-GlcNAc}-L-asparaginyl-[protein] + CMP + H(+)
Rhea reaction RHEA:82947

Left side:
- an N(4)-{beta-D-Gal-(1->4)-beta-D-GlcNAc-(1->2)-alpha-D-Man-(1->3)-[beta-D-Gal-(1->4)-beta-D-GlcNAc-(1->2)-alpha-D-Man-(1->6)]-beta-D-Man-(1->4)-beta-D-GlcNAc-(1->4)-beta-D-GlcNAc}-L-asparaginyl-[protein]: GENERIC:20022; reactive part an N(4)-{beta-D-Gal-(1->4)-beta-D-GlcNAc-(1->2)-alpha-D-Man-(1->3)-[beta-D-Gal-(1->4)-beta-D-GlcNAc-(1->2)-alpha-D-Man-(1->6)]-beta-D-Man-(1->4)-beta-D-GlcNAc-(1->4)-beta-D-GlcNAc}-L-Asn residue (CHEBI:232681)
- CMP-N-acetyl-beta-neuraminate [CMP-N-acetyl-β-neuraminate(2−)]: CHEBI:57812; formula C20H29N4O16P, charge -2; SMILES CC(=O)N[C@H]1[C@H]([C@H](O)[C@H](O)CO)O[C@](OP(=O)([O-])OC[C@H]2O[C@@H](n3ccc(N)nc3=O)[C@H](O)[C@@H]2O)(C(=O)[O-])C[C@@H]1O
Right side:
- an N(4)-{alpha-Neu5Ac-(2->6)-beta-D-Gal-(1->4)-beta-D-GlcNAc-(1->2)-alpha-D-Man-(1->3)-[beta-D-Gal-(1->4)-beta-D-GlcNAc-(1->2)-alpha-D-Man-(1->6)]-beta-D-Man-(1->4)-beta-D-GlcNAc-(1->4)-beta-D-GlcNAc}-L-asparaginyl-[protein]: GENERIC:20024; reactive part an N(4)-{alpha-Neu5Ac-(2->6)-beta-D-Gal-(1->4)-beta-D-GlcNAc-(1->2)-alpha-D-Man-(1->3)-[beta-D-Gal-(1->4)-beta-D-GlcNAc-(1->2)-alpha-D-Man-(1->6)]-beta-D-Man-(1->4)-beta-D-GlcNAc-(1->4)-beta-D-GlcNAc}-L-Asn residue (CHEBI:232682)
- CMP [cytidine 5'-monophosphate(2−)]: CHEBI:60377; formula C9H12N3O8P, charge -2; SMILES Nc1ccn([C@@H]2O[C@H](COP(=O)([O-])[O-])[C@@H](O)[C@H]2O)c(=O)n1
- H(+) [hydron]: CHEBI:15378; formula H, charge 1; SMILES [H+]
Reaction SMILES (left to right): *N[C@@H](CC(=O)N[C@@H]1O[C@H](CO)[C@@H](O[C@@H]2O[C@H](CO)[C@@H](O[C@@H]3O[C@H](CO[C@H]4O[C@H](CO)[C@@H](O)[C@H](O)[C@@H]4O[C@@H]4O[C@H](CO)[C@@H](O[C@@H]5O[C@H](CO)[C@H](O)[C@H](O)[C@H]5O)[C@H](O)[C@H]4NC(C)=O)[C@@H](O)[C@H](O[C@H]4O[C@H](CO)[C@@H](O)[C@H](O)[C@@H]4O[C@@H]4O[C@H](CO)[C@@H](O[C@@H]5O[C@H](CO)[C@H](O)[C@H](O)[C@H]5O)[C@H](O)[C@H]4NC(C)=O)[C@@H]3O)[C@H](O)[C@H]2NC(C)=O)[C@H](O)[C@H]1NC(C)=O)C(*)=O.[H][C@@]1([C@H](O)[C@H](O)CO)O[C@](OP(=O)([O-])OC[C@H]2O[C@@H](N3C=CC(N)=NC3=O)[C@H](O)[C@@H]2O)(C(=O)[O-])C[C@H](O)[C@H]1NC(C)=O>>*N[C@@H](CC(=O)N[C@@H]1O[C@H](CO)[C@@H](O[C@@H]2O[C@H](CO)[C@@H](O[C@@H]3O[C@H](CO[C@H]4O[C@H](CO)[C@@H](O)[C@H](O)[C@@H]4O[C@@H]4O[C@H](CO)[C@@H](O[C@@H]5O[C@H](CO)[C@H](O)[C@H](O)[C@H]5O)[C@H](O)[C@H]4NC(C)=O)[C@@H](O)[C@H](O[C@H]4O[C@H](CO)[C@@H](O)[C@H](O)[C@@H]4O[C@@H]4O[C@H](CO)[C@@H](O[C@@H]5O[C@H](CO[C@]6(C(=O)[O-])C[C@H](O)[C@@H](NC(C)=O)[C@]([H])([C@H](O)[C@H](O)CO)O6)[C@H](O)[C@H](O)[C@H]5O)[C@H](O)[C@H]4NC(C)=O)[C@@H]3O)[C@H](O)[C@H]2NC(C)=O)[C@H](O)[C@H]1NC(C)=O)C(*)=O.NC1=NC(=O)N([C@@H]2O[C@H](COP(=O)([O-])[O-])[C@@H](O)[C@H]2O)C=C1.[H+]
Status: approved, chemically balanced.
Gene Ontology function: GO:0003835 beta-galactoside alpha-2,6-sialyltransferase activity
Specific form of: a beta-D-galactoside + CMP-N-acetyl-beta-neuraminate = an N-acetyl-alpha-neuraminyl-(2->6)-beta-D-galactosyl derivative + CMP + H(+) (RHEA:52104)

Enzymes curated in Swiss-Prot (3 proteins, 3 organisms):
- Homo sapiens (Human): ST6GAL1, Beta-galactoside alpha-2,6-sialyltransferase 1 (P15907; physiological direction left-to-right; experimental; PMID:36280670)
- Mus musculus (Mouse): St6gal1, Beta-galactoside alpha-2,6-sialyltransferase 1 (Q64685; physiological direction left-to-right; by similarity)
- Rattus norvegicus (Rat): St6gal1, Beta-galactoside alpha-2,6-sialyltransferase 1 (P13721; physiological direction left-to-right; by similarity)

Literature: PMID:3881425, PMID:36280670, PMID:38034954
